Gene expression of SOCS1 by STAT dimer ( JAK-STAT pathway and regulation pathway Diagram )
Source: INOH, through Pathway Commons. Organism: Homo sapiens.
These relations were computed from reaction records, so a cited paper may support only one of the underlying steps. Where INOH names a whole class, such as kinases, every member is listed, tested or not.

Binary relations derived from the pathway's reactions:
Found in complexes with one another: STAT1, STAT2, STAT3, STAT4, STAT5A, STAT5B, STAT6 [PMID 8662591, 8943351, 12039028, 12040185, 14681455, 15561601 and 2 more].

Genes (7): STAT1, STAT2, STAT3, STAT4, STAT5A, STAT5B, STAT6